Relations between molecules in a Homo sapiens pathway from PathBank.
The pairs below are inferred automatically from reactions and complexes. Any citations are for those, not for the pair itself.

- Each of ATP1A1, ATP1A2, ATP1A3, ATP1A4, ATP1B1, ATP1B2, ATP1B3 catalyses a step that precedes the step catalysed by SCN5A, SCNN1A, SCNN1B, SCNN1D, SCNN1G [PMID 1309946, 1325650, 2430951, 2477373, 2559024, 2838329 and 51 more]; SLC12A1 [PMID 2430951, 2477373, 2559024, 2838329, 7629105, 8640224 and 17 more]; SLC12A3 [PMID 2430951, 2477373, 2559024, 2838329, 8528245, 8670281 and 16 more]; SLC12A6 [PMID 2430951, 2477373, 2559024, 2838329, 8663127, 8798450 and 20 more]; SLC1A1 [PMID 2430951, 2477373, 2559024, 2838329, 7521911, 7791878 and 22 more]; SLC38A4 [PMID 1348489, 1376926, 7534987, 8833915, 8954799, 9159180 and 12 more]; SLC3A2 [PMID 1348489, 1376926, 2430951, 2477373, 2559024, 2838329 and 31 more]; SLC6A20 [PMID 2430951, 2477373, 2559024, 2838329, 8798450, 8833915 and 16 more]; SLC7A6 [PMID 2430951, 2477373, 2559024, 2838329, 8798450, 8833915 and 16 more]; SLC7A7 [PMID 2430951, 2477373, 2559024, 2838329, 8798450, 8833915 and 19 more]; SNTA1, SNTB1, SNTB2.
- CLCNKA catalyses a step that precedes the step catalysed by SLC12A1 [PMID 1315307, 1321750, 1379744, 1664410, 1849271, 2155780 and 51 more]; SLC12A3 [PMID 1315307, 1321750, 1379744, 1664410, 1849271, 2155780 and 51 more]; SLC6A20.
- CLIC2 catalyses a step that precedes the step catalysed by SLC12A1, SLC12A3, SLC6A20.
- FXYD2 catalyses a step that precedes the step catalysed by SCN5A, SCNN1A, SCNN1B, SCNN1D, SCNN1G [PMID 1309946, 1325650, 2430951, 2477373, 2559024, 2838329 and 51 more]; SLC12A1 [PMID 2430951, 2477373, 2559024, 2838329, 7629105, 8640224 and 11 more]; SLC12A3 [PMID 2430951, 2477373, 2559024, 2838329, 8528245, 8798450 and 11 more]; SLC12A6 [PMID 2430951, 2477373, 2559024, 2838329, 8663127, 8798450 and 13 more]; SLC1A1 [PMID 2430951, 2477373, 2559024, 2838329, 7521911, 7791878 and 18 more]; SLC38A4, SNTA1, SNTB1, SNTB2; SLC3A2, SLC7A7 [PMID 2430951, 2477373, 2559024, 2838329, 8798450, 8918259 and 13 more]; SLC6A20 [PMID 2430951, 2477373, 2559024, 2838329, 8798450, 8918259 and 9 more]; SLC7A6 [PMID 2430951, 2477373, 2559024, 2838329, 8798450, 8918259 and 9 more].
- HCN4 catalyses a step that precedes the step catalysed by SCN5A, SCNN1A, SCNN1B, SCNN1D, SCNN1G, SLC12A3, SLC12A6, SLC1A1, SLC38A4, SLC3A2, SLC6A20, SLC7A6, SLC7A7, SNTA1, SNTB1, SNTB2; SLC12A1 [PMID 7629105, 8640224, 9023774, 9230439, 9355073, 9452476 and 55 more].
- Each of SCN5A, SCNN1A, SCNN1B, SCNN1D, SCNN1G catalyses a step that precedes the step catalysed by ATP1A1, ATP1A2, ATP1A3, ATP1A4, ATP1B1, ATP1B2, ATP1B3, FXYD2 [PMID 1309946, 1325650, 2430951, 2477373, 2559024, 2838329 and 51 more]; HCN4.
- SLC12A1 catalyses a step that precedes the step catalysed by ATP1A1, ATP1A2, ATP1A3, ATP1A4, ATP1B1, ATP1B2, ATP1B3 [PMID 2430951, 2477373, 2559024, 2838329, 7629105, 8640224 and 15 more]; CLCNKA [PMID 1315307, 1321750, 1379744, 1664410, 1849271, 2155780 and 49 more]; CLIC2; FXYD2 [PMID 2430951, 2477373, 2559024, 2838329, 7629105, 8640224 and 9 more]; HCN4 [PMID 7629105, 8640224, 9023774, 9230439, 9452476, 9831708 and 53 more]; SLC12A6 [PMID 7629105, 8640224, 8663127, 10187864, 10347194, 10600773 and 7 more].
- SLC12A3 catalyses a step that precedes the step catalysed by ATP1A1, ATP1A2, ATP1A3, ATP1A4, ATP1B1, ATP1B2, ATP1B3 [PMID 2430951, 2477373, 2559024, 2838329, 8528245, 8670281 and 14 more]; CLCNKA [PMID 1315307, 1321750, 1379744, 1664410, 1849271, 2155780 and 49 more]; CLIC2, HCN4; FXYD2 [PMID 2430951, 2477373, 2559024, 2838329, 8528245, 8798450 and 9 more]; SLC12A6 [PMID 8528245, 8663127, 8670281, 8812482, 10187864, 10347194 and 7 more].
- SLC12A6 catalyses a step that precedes the step catalysed by ATP1A1, ATP1A2, ATP1A3, ATP1A4, ATP1B1, ATP1B2, ATP1B3 [PMID 2430951, 2477373, 2559024, 2838329, 8663127, 8798450 and 19 more]; FXYD2 [PMID 2430951, 2477373, 2559024, 2838329, 8663127, 8798450 and 12 more]; HCN4; SLC12A1 [PMID 7629105, 8640224, 8663127, 9355073, 9585600, 10187864 and 8 more]; SLC12A3 [PMID 8528245, 8663127, 8670281, 8812482, 10187864, 10347194 and 8 more]; SLC6A20 [PMID 8663127, 10187864, 10347194, 10600773, 12657561, 12739168 and 6 more].
- SLC1A1 catalyses a step that precedes the step catalysed by ATP1A1, ATP1A2, ATP1A3, ATP1A4, ATP1B1, ATP1B2, ATP1B3 [PMID 2430951, 2477373, 2559024, 2838329, 7521911, 7791878 and 19 more]; FXYD2 [PMID 2430951, 2477373, 2559024, 2838329, 7521911, 7791878 and 15 more]; HCN4.
- SLC38A4 catalyses a step that precedes the step catalysed by ATP1A1, ATP1A2, ATP1A3, ATP1A4, ATP1B1, ATP1B2, ATP1B3 [PMID 1348489, 1376926, 7534987, 8833915, 8954799, 9159180 and 12 more]; FXYD2, HCN4.
- SLC3A2 catalyses a step that precedes the step catalysed by ATP1A1, ATP1A2, ATP1A3, ATP1A4, ATP1B1, ATP1B2, ATP1B3 [PMID 1348489, 1376926, 2430951, 2477373, 2559024, 2838329 and 27 more]; FXYD2 [PMID 2430951, 2477373, 2559024, 2838329, 8798450, 8918259 and 9 more]; HCN4.
- SLC6A20 catalyses a step that precedes the step catalysed by ATP1A1, ATP1A2, ATP1A3, ATP1A4, ATP1B1, ATP1B2, ATP1B3 [PMID 2430951, 2477373, 2559024, 2838329, 8798450, 8833915 and 15 more]; CLCNKA, CLIC2, HCN4; FXYD2 [PMID 2430951, 2477373, 2559024, 2838329, 8798450, 8918259 and 8 more]; SLC12A6 [PMID 8663127, 10187864, 10347194, 10600773, 12657561, 12739168 and 6 more].
- SLC7A6 catalyses a step that precedes the step catalysed by ATP1A1, ATP1A2, ATP1A3, ATP1A4, ATP1B1, ATP1B2, ATP1B3 [PMID 2430951, 2477373, 2559024, 2838329, 8798450, 8833915 and 16 more]; FXYD2 [PMID 2430951, 2477373, 2559024, 2838329, 8798450, 8918259 and 9 more]; HCN4.
- SLC7A7 catalyses a step that precedes the step catalysed by ATP1A1, ATP1A2, ATP1A3, ATP1A4, ATP1B1, ATP1B2, ATP1B3 [PMID 2430951, 2477373, 2559024, 2838329, 8798450, 8833915 and 15 more]; FXYD2 [PMID 2430951, 2477373, 2559024, 2838329, 8798450, 8918259 and 9 more]; HCN4.
- Each of SNTA1, SNTB1, SNTB2 catalyses a step that precedes the step catalysed by ATP1A1, ATP1A2, ATP1A3, ATP1A4, ATP1B1, ATP1B2, ATP1B3, FXYD2, HCN4.
- Each of ATP1A1, ATP1A2, ATP1A3, ATP1A4, ATP1B1, ATP1B2, ATP1B3 controls transport of the chemical sodium(1+) [PMID 2430951, 2477373, 2559024, 2838329, 8798450, 8918259 and 7 more]; potassium(1+) [PMID 2430951, 2477373, 2559024, 2838329, 8798450, 8833915 and 10 more].
- CLCNKA controls transport of the chemical chloride [PMID 1315307, 1321750, 1379744, 1664410, 1849271, 2155780 and 47 more].
- CLIC2 controls transport of the chemical chloride.
- FXYD2 controls transport of the chemical potassium(1+), sodium(1+) [PMID 2430951, 2477373, 2559024, 2838329, 8798450, 8918259 and 7 more].
- HCN4 controls transport of the chemical sodium(1+); potassium(1+) [PMID 9023774, 9230439, 9452476, 9831708, 10025409, 10219239 and 51 more].
- Each of SCN5A, SCNN1A, SCNN1B, SCNN1D, SCNN1G controls transport of the chemical sodium(1+) [PMID 1309946, 1325650, 7720699, 8626462, 8987816, 9037075 and 38 more].
- SLC12A1 controls transport of the chemical chloride, potassium(1+) [PMID 7629105, 8640224, 10617769, 12657561, 12739168]; sodium(1+) [PMID 7629105, 8640224].
- SLC12A3 controls transport of the chemical chloride [PMID 8528245, 8670281, 8812482, 12739168]; sodium(1+) [PMID 8528245, 8812482].
- SLC12A6 controls transport of the chemical chloride, potassium(1+) [PMID 8663127, 10187864, 10347194, 10600773, 12106695, 12368912 and 3 more].
- SLC14A2 controls transport of the chemical urea [PMID 2490366, 7989337, 8063771, 8559252, 8647271, 8806637 and 14 more].
- SLC1A1 controls transport of the chemical L-alpha-amino acid; sodium(1+) [PMID 7521911, 7791878, 7859077, 7914198, 9108121, 11242046 and 2 more].
- SLC22A2 controls transport of the chemical amiloride, organic cation.
- SLC22A6 controls transport of the chemical organic anion.
- SLC38A4 controls transport of the chemical L-alpha-amino acid, sodium(1+).
- Each of SLC3A1, SLC7A9 controls transport of the chemical L-cysteine.
- SLC3A2 controls transport of the chemical L-alpha-amino acid, amino acid; sodium(1+) [PMID 9878049, 10903140].
- SLC4A1 controls transport of the chemical hydrogencarbonate [PMID 2594752, 3015590, 7506871, 7530501, 7683425, 7923606 and 11 more].
- SLC6A20 controls transport of the chemical chloride [PMID 15632147, 18195088, 18400692, 19184091, 19657969]; proline; sodium(1+) [PMID 15632147].
- Each of SLC7A5, SLC7A8 controls transport of the chemical amino acid.
- Each of SLC7A6, SLC7A7 controls transport of the chemical L-alpha-amino acid; sodium(1+) [PMID 9878049, 10903140].
- Each of SNTA1, SNTB1, SNTB2 controls transport of the chemical sodium(1+).
- Found in complexes with one another: ATP1A1, ATP1A2, ATP1A3, ATP1A4, ATP1B1, ATP1B2, ATP1B3, FXYD2 [PMID 14681455, 18075585, 19542013, 21228272, 25772291, 35803952 and 1 more].
- Found in complexes with one another: SLC3A2, SLC7A5 [PMID 9751058, 14681455, 30867591, 33758168].
- Found in complexes with one another: SLC3A2, SLC7A6 [PMID 10903140, 11311135, 14681455, 23940088, 36830670].
- Found in complexes with one another: SLC3A2, SLC7A7 [PMID 9878049, 11311135, 14681455, 23940088, 36830670].
- Found in complexes with one another: SLC3A2, SLC7A8 [PMID 11507094, 14681455, 33758168, 36310334].
- Found in complexes with one another: SCNN1A, SCNN1B, SCNN1D, SCNN1G [PMID 7499195, 12136275, 14681455, 15821171, 16423824, 21775436 and 1 more].
- Found in complexes with one another: SLC3A1, SLC7A9 [PMID 14681455, 32494597, 32817565].

Genes (36): ATP1A1, ATP1A2, ATP1A3, ATP1A4, ATP1B1, ATP1B2, ATP1B3, CLCNKA, CLIC2, FXYD2, HCN4, SCN5A, SCNN1A, SCNN1B, SCNN1D, SCNN1G, SLC12A1, SLC12A3, SLC12A6, SLC14A2, SLC1A1, SLC22A2, SLC22A6, SLC38A4, SLC3A1, SLC3A2, SLC4A1, SLC6A20, SLC7A5, SLC7A6, SLC7A7, SLC7A8, SLC7A9, SNTA1, SNTB1, SNTB2
Small molecules (12): L-alpha-amino acid; L-cysteine; amiloride; amino acid; chloride; hydrogencarbonate; organic anion; organic cation; potassium(1+); proline; sodium(1+); urea

Pathway: Amiloride Action Pathway